Organism: Salmonella typhimurium (strain LT2 / SGSC1412 / ATCC 700720)

Member: Glycerol-3-phosphate dehydrogenase [NAD(P)+], gene gpsA (STM3700), UniProt P0A1P2, EC 1.1.1.94
  dihydroxyacetone phosphate + NADH + H(+) => sn-glycerol 3-phosphate + NAD(+) [RHEA:11092]
  dihydroxyacetone phosphate + NADPH + H(+) => sn-glycerol 3-phosphate + NADP(+) [RHEA:11096]
  Location: Cytoplasm
  Function: Catalyzes the reduction of the glycolytic intermediate dihydroxyacetone phosphate (DHAP) to sn-glycerol 3-phosphate (G3P), the key precursor for phospholipid synthesis.
  Evidence for the pathway: by sequence model

Pathway: glycerophospholipid metabolism (membrane lipid metabolism) in Salmonella typhimurium (strain LT2 / SGSC1412 / ATCC 700720).
